Oxidant quenching cycle drives the proton leak in MS-275-treated adipocytes
MS-275, a class 1 histone deacetylase inhibitor augments glucagon-like peptide-1 receptor agonism to improve glycemic control and reduce obesity in diet-induced obese mice. Shilpak Bele, et al. eLife. 2020;9:e52212. PMC7755393, F10

The pathway is initiated upon an increase in the β-oxidation flux that results in the superoxide generation. The quenching of the superoxide by antioxidant enzymes at the mitochondrial matrix drives the proton leak and hence the energy expenditure. The enzymes and the pathway that are activated upon MS-275 treatment are marked in red. FAD: Flavin adenine dinucleotide; ETF; Electron- transferring flavoprotein.

Text mining of the figure suggests these Homo sapiens genes: ACY1, CPT1A, CPT2, FCF1, UCP1, ACADM, ACADS, ACADL, ECHS1, SOD2, HADH, GPX1, ACAA2, PRDX5, PRDX3
